Mechanisms and signaling pathways of ferroptosis
Ferroptosis in Autoimmune Diseases: Research Advances and Therapeutic Strategies. Ziman He, et al. Int J Mol Sci. 2025 Nov;26(21). PMC12610557, F1

Mechanisms and signaling pathways of ferroptosis. The occurrence of ferroptosis is predominantly associated with system Xc−, lipid peroxidation, and iron metabolism. System Xc−, functioning as a cystine/glutamate antiporter, mediates the import of cystine into cells and the export of glutamate. Intracellular cystine is reduced to cysteine, which participates in the biosynthesis of GSH. GSH, under the catalytic action of GPX4, reduces lipid hydroperoxides (PLOOH)—which are formed from PUFAs—to corresponding alcohols (such as PUFAs-OH), while GSH itself is oxidized to oxidized glutathione (GSSG). In terms of iron metabolism, Tf loaded with two iron molecules interacts with the cell membrane, releasing Fe3+, which is subsequently reduced to Fe2+ via SLC40A1. Mitochondria, through transporters like SLC25A28 and SLC25A37, participate in Fe2+ metabolism, thereby promoting the generation of ROS. When the activity of GPX4 is inhibited or the level of GSH is insufficient, PLOOH accumulates, triggering lipid peroxidation. Meanwhile, ROS, in conjunction with Fe2+—related processes, exacerbates lipid peroxidation. Ultimately, the accumulation of lipid peroxidation leads to ferroptosis, and the liver may be implicated in this process. Color Key: Green: Cystine/Glutamate metabolism and Glutathione synthesis pathway. Yellow: Transferrin/iron metabolism pathway. Blue: Mitochondrial ROS production. Red: Core process of lipid peroxidation and ferroptosis

Possible Homo sapiens genes, matched automatically to the figure's text: GPX4, SLC40A1, SLC25A28, SLC25A37
